MNXR122379: RXN-8560.c

Reaction: diphosphate (MNXM11) + beta-gurjunene (MNXM22510) = (2E,6E)-farnesyl diphosphate (MNXM1363833)
Mass and charge balanced.
Compounds:
- diphosphate (MNXM11; chebi:33019), HO7P2, charge -3, SMILES [H]OP(=O)([O-])OP(=O)([O-])[O-]
- beta-gurjunene (MNXM22510; chebi:80940), C15H24, charge 0, SMILES C=C1CC[C@H]2[C@@H]1[C@H]1[C@@H](CC[C@H]2C)C1(C)C
- (2E,6E)-farnesyl diphosphate (MNXM1363833; chebi:175763), C15H25O7P2, charge -3, SMILES CC(C)=CCC/C(C)=C/CC/C(C)=C/COP(=O)([O-])OP(=O)([O-])[O-]
EC numbers: 4.2.3; 4.2.3.-

The same reaction in each source database:
- MetaCyc RXN-8560: (2E,6E)-farnesyl diphosphate => beta-gurjunene + diphosphate
- Rhea 83287: (2E,6E)-farnesyl diphosphate = beta-gurjunene + diphosphate
- ModelSEED rxn25006 (RXN-8560.c): Farnesyldiphosphate = PPi + H+ + beta-Gurjunene
